itacitinib
Type: synthetic organic

Targets:
1. Janus kinase 1 [JAK1] (inhibitor, inhibition; pIC50 8.3; human)
2. Janus kinase 2 [JAK2] (inhibitor, inhibition; pIC50 7.0; human)